Reaction: glucoerucin + O2 = glucoraphanin + H2O
Not balanced or not checked.
Compounds:
- glucoerucin (MNXM1371280; chebi:5404), C12H22NO9S3, charge -1, SMILES CSCCCC/C(=N/OS(=O)(=O)[O-])S[C@@H]1O[C@H](CO)[C@@H](O)[C@H](O)[C@H]1O
- O2 (MNXM735438; chebi:15379), O2, charge 0, SMILES O=O
- glucoraphanin (MNXM1372110; chebi:5415), C12H22NO10S3, charge -1, SMILES CS(=O)CCCC/C(=N/OS(=O)(=O)[O-])S[C@@H]1O[C@H](CO)[C@@H](O)[C@H](O)[C@H]1O
- H2O (WATER; mnx:WATER), H2O, charge 0, SMILES [H]O[H]

The same reaction in each source database:
- ModelSEED: O2 + 2 H+ + Glucoerucin = H2O + Glucoraphanin

Names: RXNQT-4334.c

Source identifiers: ModelSEED rxn27060
MetaNetX MNXR177959
